MNXR185280: flavonol 6-monooxygenase

Reaction: quercetin (MNXM620) + Reduced flavin (MNXM728242) + O2 (MNXM735438) = Flavin (MNXM729101) + quercetagetin (MNXM95685) + H2O (WATER)
Not balanced or not checked.
Compounds:
- quercetin (MNXM620; chebi:57694), C15H9O7, charge -1, SMILES O=C1C(O)=C(C2=CC(O)=C(O)C=C2)OC2=C1C(O)=CC([O-])=C2
- Reduced flavin (MNXM728242; seedM:cpd21035), C12H11N4O2*, charge 0, SMILES [*]N1C2=CC(C)=C(C)C=C2NC2C(=O)NC(=O)N=C21
- O2 (MNXM735438; chebi:15379), O2, charge 0, SMILES O=O
- Flavin (MNXM729101; seedM:cpd11630), C12H9N4O2*, charge 0, SMILES [*]N1C2=CC(C)=C(C)C=C2N=C2C(=O)NC(=O)N=C21
- quercetagetin (MNXM95685; chebi:8695), C15H10O8, charge 0, SMILES O=C1C(O)=C(C2=CC(O)=C(O)C=C2)OC2=C1C(O)=C(O)C(O)=C2
- H2O (WATER; mnx:WATER), H2O, charge 0, SMILES [H]O[H]

The same reaction in each source database:
- ModelSEED rxn43633 (flavonol 6-monooxygenase): O2 + Quercetin + Reduced flavin = H2O + H+ + Quercetagetin + Flavin
